Possible Homo sapiens genes, matched automatically to the figure's text: WNT1, WNT2, WNT2B, WNT3, WNT3A, WNT4, WNT6, WNT7A, WNT7B, WNT8A, WNT8B, WNT9A, WNT9B, WNT10A, WNT10B, WNT11, WNT16, WNT5A, WNT5B, RPSA, LRP1, PTPRA, MVP, CTNNB1, FZD1, FZD10, FZD2, FZD3, FZD4, FZD5, FZD6, FZD7, FZD8, FZD9, GSK3A, GSK3B, AXIN1, AXIN2, CSNK1A1, APC, PROC, HNF4A

Caption: Overview of activated and inhibited Wnt/β-catenin pathway
Paper: Revolutionary Approaches to Hair Regrowth: Follicle Neogenesis, Wnt/ß-Catenin Signaling, and Emerging Therapies. Apoorva Mehta, et al. Cells. 2025 Jun;14(11). PMC12153676, F1
Pathway figure: Revolutionary Approaches to Hair Regrowth: Follicle Neogenesis, Wnt/ß-Catenin Signaling, and Emerging Therapies
